Organism: Homo sapiens

Subunits:
Protein CASC3 (CASC3, UniProt O15234). Core component of the splicing-dependent multiprotein exon junction complex (EJC) deposited at splice junctions on mRNAs. The EJC is a dynamic structure consisting of core proteins and several peripheral nuclear and cytoplasmic associated factors that join the complex only transiently either during EJC assembly or during subsequent mRNA metabolism. The EJC marks the position of the exon-exon junction in the mature mRNA for the gene expression machinery and the core components remain bound to spliced mRNAs throughout all stages of mRNA metabolism thereby influencing downstream processes including nuclear mRNA export, subcellular mRNA localization, translation efficiency and nonsense-mediated mRNA decay (NMD). Stimulates the ATPase and RNA-helicase activities of EIF4A3. Plays a role in the stress response by participating in cytoplasmic stress granules assembly and by favoring cell recovery following stress. Component of the dendritic ribonucleoprotein particles (RNPs) in hippocampal neurons. May play a role in mRNA transport. Binds spliced mRNA in sequence-independent manner, 20-24 nucleotides upstream of mRNA exon-exon junctions. Binds poly(G) and poly(U) RNA homopolymer.
Eukaryotic initiation factor 4A-III (EIF4A3, UniProt P38919), EC 3.6.4.13. ATP-dependent RNA helicase. Component of a splicing-dependent multiprotein exon junction complex (EJC) deposited at splice junction on mRNAs. The EJC is a dynamic structure consisting of a few core proteins and several more peripheral nuclear and cytoplasmic associated factors that join the complex only transiently either during EJC assembly or during subsequent mRNA metabolism. Core components of the EJC, that remains bound to spliced mRNAs throughout all stages of mRNA metabolism, functions to mark the position of the exon-exon junction in the mature mRNA and thereby influences downstream processes of gene expression including mRNA splicing, nuclear mRNA export, subcellular mRNA localization, translation efficiency and nonsense-mediated mRNA decay (NMD). Constitutes at least part of the platform anchoring other EJC proteins to spliced mRNAs. Its RNA-dependent ATPase and RNA-helicase activities are induced by CASC3, but abolished in presence of the MAGOH/RBM8A heterodimer, thereby trapping the ATP-bound EJC core onto spliced mRNA in a stable conformation. The inhibition of ATPase activity by the MAGOH/RBM8A heterodimer increases the RNA-binding affinity of the EJC. Involved in translational enhancement of spliced mRNAs after formation of the 80S ribosome complex. Binds spliced mRNA in sequence-independent manner, 20-24 nucleotides upstream of mRNA exon-exon junctions. Shows higher affinity for single-stranded RNA in an ATP-bound core EJC complex than after the ATP is hydrolyzed.
Protein mago nashi homolog (MAGOH, UniProt P61326). Core component of the splicing-dependent multiprotein exon junction complex (EJC) deposited at splice junctions on mRNAs. The EJC is a dynamic structure consisting of core proteins and several peripheral nuclear and cytoplasmic associated factors that join the complex only transiently either during EJC assembly or during subsequent mRNA metabolism. The EJC marks the position of the exon-exon junction in the mature mRNA for the gene expression machinery and the core components remain bound to spliced mRNAs throughout all stages of mRNA metabolism thereby influencing downstream processes including nuclear mRNA export, subcellular mRNA localization, translation efficiency and nonsense-mediated mRNA decay (NMD). The MAGOH-RBM8A heterodimer inhibits the ATPase activity of EIF4A3, thereby trapping the ATP-bound EJC core onto spliced mRNA in a stable conformation. The MAGOH-RBM8A heterodimer interacts with the EJC key regulator WIBG/PYM leading to EJC disassembly in the cytoplasm and translation enhancement of EJC-bearing spliced mRNAs by recruiting them to the ribosomal 48S preinitiation complex. Involved in the splicing modulation of BCL2L1/Bcl-X (and probably other apoptotic genes); specifically inhibits formation of proapoptotic isoforms such as Bcl-X(S); the function is different from the established EJC assembly.
RNA-binding protein 8A (RBM8A, UniProt Q9Y5S9). Core component of the splicing-dependent multiprotein exon junction complex (EJC) deposited at splice junctions on mRNAs. The EJC is a dynamic structure consisting of core proteins and several peripheral nuclear and cytoplasmic associated factors that join the complex only transiently either during EJC assembly or during subsequent mRNA metabolism. The EJC marks the position of the exon-exon junction in the mature mRNA for the gene expression machinery and the core components remain bound to spliced mRNAs throughout all stages of mRNA metabolism thereby influencing downstream processes including nuclear mRNA export, subcellular mRNA localization, translation efficiency and nonsense-mediated mRNA decay (NMD). The MAGOH-RBM8A heterodimer inhibits the ATPase activity of EIF4A3, thereby trapping the ATP-bound EJC core onto spliced mRNA in a stable conformation. The MAGOH-RBM8A heterodimer interacts with the EJC key regulator WIBG/PYM leading to EJC disassembly in the cytoplasm and translation enhancement of EJC-bearing spliced mRNAs by recruiting them to the ribosomal 48S preinitiation complex. Its removal from cytoplasmic mRNAs requires translation initiation from EJC-bearing spliced mRNAs. Associates preferentially with mRNAs produced by splicing. Does not interact with pre-mRNAs, introns, or mRNAs produced from intronless cDNAs. Associates with both nuclear mRNAs and newly exported cytoplasmic mRNAs. The MAGOH-RBM8A heterodimer is a component of the nonsense mediated decay (NMD) pathway. Involved in the splicing modulation of BCL2L1/Bcl-X (and probably other apoptotic genes); specifically inhibits formation of proapoptotic isoforms such as Bcl-X(S); the function is different from the established EJC assembly.
UPF3B protein (UPF3B, UniProt Q0VAK7)

Enzyme or complex: Exon junction complex (EIF4A3-MLN51-UPF3B-MAGOH-Y14)